multiple organisms: enzymatic reactions outside pathways, EC 7.5

Source: MetaCyc

Reactions:
- maltose [out] + ATP + H2O => maltose + ADP + phosphate + H+ (EC 7.5.2.1; ABC-16-RXN)
   enzyme: maltose ABC transporter [Escherichia coli], encoded by malK (b4035) + malF (b4033) + malG (b4032) + malE (b4034)
